Stmn1 (MGI:MGI:96739)
GO-CAM causal activity model. Organism: Mus musculus.

Annotated activities:
- Stmn1 acts causally upstream of or within mitotic spindle organization [sequence orthology: GO_REF:0000008]
- Stmn1 acts causally upstream of or within microtubule depolymerization [sequence orthology: GO_REF:0000008]
- Stmn1 acts causally upstream of or within negative regulation of microtubule polymerization [direct assay: PMID 15652749]
- Stmn1 acts causally upstream of or within mitotic cytokinesis (occurs in hematopoietic cell) [genetic interaction: PMID 25122120]
- Stmn1 acts causally upstream of or within regulation of cell migration [genetic interaction: PMID 15652749]
- Stmn1 acts causally upstream of or within axonogenesis [mutant phenotype: PMID 11839567]
- Stmn1 has tubulin binding [sequence orthology: GO_REF:0000008]
Other statements:
- Stmn1 (located in cytoplasm (part of early embryonic cell (metazoa); part of inner cell mass)) [direct assay: PMID 10369391]
- Stmn1 (located in cytoplasm (part of oocyte)) [direct assay: PMID 10369391]
- Stmn1 (located in cytosol (part of brain)) [direct assay: PMID 10712642]
- Stmn1 (located in membrane) [direct assay: PMID 10712642]